1-hexadecanoyl-2-(9Z,12Z-octadecadienoyl)-sn-glycero-3-phosphocholine + N-(acetyl)-sphing-4-enine = 1-(9Z,12Z-octadecadienoyl)-N-acetylsphing-4-enine + 1-hexadecanoyl-sn-glycero-3-phosphocholine
Rhea reaction RHEA:38807

Left side:
- 1-hexadecanoyl-2-(9Z,12Z-octadecadienoyl)-sn-glycero-3-phosphocholine: CHEBI:73002; formula C42H80NO8P, charge 0; SMILES CCCCC/C=C\C/C=C\CCCCCCCC(=O)O[C@H](COC(=O)CCCCCCCCCCCCCCC)COP(=O)([O-])OCC[N+](C)(C)C
- N-(acetyl)-sphing-4-enine [N-acetylsphingosine]: CHEBI:46979; formula C20H39NO3, charge 0; SMILES CCCCCCCCCCCCC/C=C/[C@@H](O)[C@H](CO)NC(C)=O
Right side:
- 1-(9Z,12Z-octadecadienoyl)-N-acetylsphing-4-enine [1-O-linoleoyl-N-acetylsphingosine]: CHEBI:76086; formula C38H69NO4, charge 0; SMILES CCCCC/C=C\C/C=C\CCCCCCCC(=O)OC[C@H](NC(C)=O)[C@H](O)/C=C/CCCCCCCCCCCCC
- 1-hexadecanoyl-sn-glycero-3-phosphocholine: CHEBI:72998; formula C24H50NO7P, charge 0; SMILES CCCCCCCCCCCCCCCC(=O)OC[C@@H](O)COP(=O)([O-])OCC[N+](C)(C)C
Reaction SMILES (left to right): CCCCC/C=C\C/C=C\CCCCCCCC(=O)O[C@H](COC(=O)CCCCCCCCCCCCCCC)COP(=O)([O-])OCC[N+](C)(C)C.CCCCCCCCCCCCC/C=C/[C@@H](O)[C@H](CO)NC(C)=O>>CCCCC/C=C\C/C=C\CCCCCCCC(=O)OC[C@H](NC(C)=O)[C@H](O)/C=C/CCCCCCCCCCCCC.CCCCCCCCCCCCCCCC(=O)OC[C@@H](O)COP(=O)([O-])OCC[N+](C)(C)C
Status: approved, chemically balanced.
Specific form of: N-(acetyl)-sphing-4-enine + a 1,2-diacyl-sn-glycero-3-phosphocholine = 1-O-acyl-N-(acetyl)-sphing-4-enine + a 1-acyl-sn-glycero-3-phosphocholine (RHEA:44508)

Enzymes curated in Swiss-Prot (5 proteins, 5 organisms):
- Homo sapiens (Human): PLA2G15, Lysosomal phospholipase A and acyltransferase (Q8NCC3; physiological direction left-to-right; experimental; PMID:29724779)
- Mus musculus (Mouse): Pla2g15, Lysosomal phospholipase A and acyltransferase (Q8VEB4; physiological direction left-to-right; experimental; PMID:16837646)
- Bos taurus (Bovine): PLA2G15, Lysosomal phospholipase A and acyltransferase (Q8WMP9; physiological direction left-to-right; by similarity)
- Canis lupus familiaris (Dog) (Canis familiaris): PLA2G15, Lysosomal phospholipase A and acyltransferase (Q6XPZ3; physiological direction left-to-right; by similarity)
- Rattus norvegicus (Rat): Pla2g15, Lysosomal phospholipase A and acyltransferase (Q675A5; physiological direction left-to-right; by similarity)

Literature: PMID:16837646, PMID:29724779
